TTC9 (Homo sapiens): relations recorded in Comparative Toxicogenomics Database
This database curates links between chemicals and genes. Its gene-to-gene pairs are inferred by rule, often only because both genes are linked to the same chemical, so the cited papers may not show a direct effect.

TTC9 has its expression controlled by NOG [PMID 27188386]; TGFB1 [PMID 30165855].
TTC9 is affected by 17beta-estradiol [PMID 30165855]; 2,3,7,8-tetrachlorodibenzodioxine [PMID 22298810]; 8-Br-cAMP [PMID 22079614]; N(alpha)-methyl-L-tryptophan [PMID 31054353]; N-methyl-4-phenylpyridinium [PMID 24810058]; Resveratrol [PMID 19167446]; aflatoxin B1 [PMID 30157460]; all-trans-retinoic acid [PMID 23724009]; benzo[a]pyrene [PMID 27901495]; bisphenol A [PMID 32387340]; cadmium atom [PMID 21120746]; calcitriol [PMID 26485663]; cisplatin [PMID 27392435]; copper(II) sulfate [PMID 19549813]; coumestrol [PMID 19167446]; cyclosporin A [PMID 25562108]; dorsomorphin [PMID 27188386]; doxorubicin [PMID 29803840]; kojic acid [PMID 16595896]; lead(0) [PMID 28903495]; malathion [PMID 37047231]; nickel atom [PMID 25583101]; phenylmercury acetate [PMID 26272509, 27188386]; testosterone enanthate [PMID 17440010]; valproic acid [PMID 19101580, 27188386].
TTC9 is affected by zoledronic acid [PMID 24714768].